Remote control of therapeutic T cells through a small molecule-gated chimeric receptor
Remote control of therapeutic T cells through a small molecule-gated chimeric receptor. Chia-Yung Wu, et al. Science. ;350(6258):aab4077-aab4077. PMC4721629, F1

(A) Engineered T cells expressing CARs can have both therapeutic and adverse effects.(B) User-controlled switches. A suicide switch triggers apoptosis of the engineered cells. An alternative, complementary approach is keeping the cells inactive until addition of an activating small molecule drug signal. Such an ON-switch could allow for titratable control (dialing up or down) of T cell activity.(C) Molecular strategies to control T cell activation. The normal T cell activation pathway (left) entails dual activation of the T Cell Receptor (TCR) and a co-stimulatory receptor to trigger key cellular responses such as cytokine production and proliferation. The conventional CAR (middle) combines an antigen recognition domain (single chain variable fragment; scFv) with main signaling motifs (such as ITAMs from TCR subunit CD3zeta) and co-stimulatory motifs constitutively linked in a single molecule. A strategy for constructing an ON-switch CAR utilizing a split construct (right). The split CAR design distributes key components from the conventional CAR into two physically separate polypeptides that can be conditionally re-assembled when a heterodimerizing small molecule agent is present. The design resembles an AND logic gate that requires “antigen + small molecule” combinatorial inputs for T cell activation.
